1D-myo-inositol 1,3,4-trisphosphate(6-) (Homo sapiens): relations recorded in Recon X
Pathway Commons derived these pairs by rule from the database's reactions. Any PMIDs belong to those reactions, and may not test the pair.

1D-myo-inositol 1,3,4-trisphosphate(6-) is produced from 1D-myo-inositol 1,3,4,5-tetrakisphosphate(8-) [PMID 1718960, 2906139, 7721860, 7761412, 8006039, 8013665 and 13 more].
1D-myo-inositol 1,3,4-trisphosphate(6-) is used to produce 1D-myo-inositol 3,4-bisphosphate [PMID 2906139, 8390685]; myo-inositol 1,3,4,6-tetrakisphosphate(8-) [PMID 2906139, 8662638, 11042108, 18272466]; myo-inositol 1,3-bisphosphate [PMID 2906139, 7608176, 9295334].